MNXR204124: reaction in the MetaNetX namespace

Reaction: 3alpha,7alpha,12alpha-trihydroxy-5beta-cholest-24-en-26-oyl-CoA + FAD + 2 H2O = FADH2 + 3alpha,7alpha,12alpha-Trihydroxy-5beta-cholestanoyl-CoA(S) + 6 H(+) + O2
Mass and charge balanced.

The same reaction in each source database:
- VMH ACOX2x: O2 + Flavin adenine dinucleotide reduced + 3alpha,7alpha,12alpha-Trihydroxy-5beta-cholestanoyl-CoA(S) => Flavin adenine dinucleotide oxidized + 2 Water + 3alpha,7alpha,12alpha-Trihydroxy-5beta-cholest-24-enoyl-CoA
